RHEA:47412: phosphatidylinositol dimannoside acyltransferase

Enzyme classification: EC 2.3.1.265, phosphatidylinositol dimannoside acyltransferase
Equation: a 1,2-diacyl-sn-glycero-3-phospho-[alpha-D-mannopyranosyl-(1<->6)-D-myo-inositol] + an acyl-CoA = a 1,2-diacyl-sn-glycero-3-phospho-[alpha-D-6-acyl-mannopyranosyl-(1<->6)-D-myo-inositol] + CoA
Left side:
- a 1,2-diacyl-sn-glycero-3-phospho-[alpha-D-mannopyranosyl-(1<->6)-D-myo-inositol] [2-O-(α-D-mannopyranosyl)-1-phosphatidyl-1D-myo-inositol(1−)]: CHEBI:87673; formula C17H26O18PR2, charge -1; SMILES *C(=O)OC[C@H](COP(=O)([O-])O[C@H]1[C@H](O)[C@@H](O)[C@H](O)[C@@H](O)[C@H]1O[C@H]1O[C@H](CO)[C@@H](O)[C@H](O)[C@@H]1O)OC(*)=O
- an acyl-CoA [acyl-CoA(4−)]: CHEBI:58342; formula C22H31N7O17P3SR, charge -4; SMILES [1*]C(=O)SCCNC(=O)CCNC(=O)[C@H](O)C(C)(C)COP(=O)([O-])OP(=O)([O-])OC[C@H]1O[C@@H](n2cnc3c(N)ncnc32)[C@H](O)[C@@H]1OP(=O)([O-])[O-]
Right side:
- a 1,2-diacyl-sn-glycero-3-phospho-[alpha-D-6-acyl-mannopyranosyl-(1<->6)-D-myo-inositol] [phosphatidyl-myo-inositol 6-acylmannoside(1−)]: CHEBI:88053; formula C18H25O19PR3, charge -1; SMILES [1*]C(=O)O[C@H](COC([2*])=O)COP(=O)([O-])O[C@H]1[C@H](O)[C@@H](O)[C@H](O)[C@@H](O)[C@H]1O[C@H]1O[C@H](COC([3*])=O)[C@@H](O)[C@H](O)[C@@H]1O
- CoA [coenzyme A(4−)]: CHEBI:57287; formula C21H32N7O16P3S, charge -4; SMILES CC(C)(COP(=O)([O-])OP(=O)([O-])OC[C@H]1O[C@@H](n2cnc3c(N)ncnc32)[C@H](O)[C@@H]1OP(=O)([O-])[O-])[C@@H](O)C(=O)NCCC(=O)NCCS
Reaction SMILES (left to right): *C(=O)OC[C@H](COP(=O)([O-])O[C@H]1[C@H](O)[C@@H](O)[C@H](O)[C@@H](O)[C@H]1O[C@H]1O[C@H](CO)[C@@H](O)[C@H](O)[C@@H]1O)OC(*)=O.[1*]C(=O)SCCNC(=O)CCNC(=O)[C@H](O)C(C)(C)COP(=O)([O-])OP(=O)([O-])OC[C@H]1O[C@@H](N2C=NC3=C2N=CN=C3N)[C@H](O)[C@@H]1OP(=O)([O-])[O-]>>[1*]C(=O)O[C@H](COC([2*])=O)COP(=O)([O-])O[C@H]1[C@H](O)[C@@H](O)[C@H](O)[C@@H](O)[C@H]1O[C@H]1O[C@H](COC([3*])=O)[C@@H](O)[C@H](O)[C@@H]1O.CC(C)(COP(=O)([O-])OP(=O)([O-])OC[C@H]1O[C@@H](N2C=NC3=C2N=CN=C3N)[C@H](O)[C@@H]1OP(=O)([O-])[O-])[C@@H](O)C(=O)NCCC(=O)NCCS
Status: approved, chemically balanced.
Cross-references: MetaCyc RXN-18608; KEGG R11782

Enzymes curated in Swiss-Prot (3 proteins, 3 organisms):
- Mycolicibacterium smegmatis (strain ATCC 700084 / mc(2)155) (Mycobacterium smegmatis): patA, Phosphatidylinositol mannoside acyltransferase (A0QWG5; experimental; PMID:24810911)
- Mycobacterium tuberculosis (strain ATCC 25618 / H37Rv): patA, Phosphatidylinositol mannoside acyltransferase (P9WMB5; by similarity)
- Mycobacterium tuberculosis (strain CDC 1551 / Oshkosh): patA, Phosphatidylinositol mannoside acyltransferase (P9WMB4; by similarity)

Literature: PMID:12851411, PMID:24810911
